Organism: Nitratidesulfovibrio vulgaris (strain ATCC 29579 / DSM 644 / CCUG 34227 / NCIMB 8303 / VKM B-1760 / Hildenborough) (Desulfovibrio vulgaris)

Sub-pathway: 4-methyl-5-(2-phosphoethyl)-thiazole from 5-(2-hydroxyethyl)-4-methylthiazole
Step 1 of 1: Hydroxyethylthiazole kinase, gene thiM (DVU_2363), UniProt Q729I7, EC 2.7.1.50
  5-(2-hydroxyethyl)-4-methylthiazole + ATP = 4-methyl-5-(2-phosphooxyethyl)-thiazole + ADP + H(+) [RHEA:24212]
  Cofactors: Mg(2+)
  Function: Catalyzes the phosphorylation of the hydroxyl group of 4-methyl-5-beta-hydroxyethylthiazole (THZ).
  Evidence for the pathway: by sequence model

Pathway: thiamine diphosphate biosynthesis (cofactor biosynthesis) in Nitratidesulfovibrio vulgaris (strain ATCC 29579 / DSM 644 / CCUG 34227 / NCIMB 8303 / VKM B-1760 / Hildenborough) (Desulfovibrio vulgaris).
